High agonist sensitivity (CHRNA2)2:(CHRNB4)3 nAChR activated by nicotine. (Human)
GO-CAM causal activity model. Organism: Homo sapiens.
Gene products: CHRNA2, CHRNB4

Activities:
1. acetylcholine-gated monoatomic cation-selective channel activity, enabled by acetylcholine-gated channel complex (made of CHRNA2, CHRNB4) [direct assay: PMID 24467848]
   cation (located in extracellular region) => cation (located in cytoplasm) [PMID 24467848]
   occurs in: synapse [PMID 24467848]
   part of: acetylcholine receptor signaling pathway [PMID 24467848]
   small-molecule activator (+): nicotine